EPN1: innate immunity interactions
Curated in InnateDB. Organism: Homo sapiens.

- EPN1 physically interacts with UBC (physical interaction). protein array, PMID 19285159; pull down, PMID 16497223; pull down, PMID 19285159; pull down, PMID 23314748